Automatic matches of the figure's words to Homo sapiens gene names (unchecked): IL33, AREG, EGFR

Caption: (By Figdraw, ID: RYWAR2b2b6) Fibrosis facilitates malignant tumor progression: (A) enhances tumor proliferation, (B) promotes immune evasion, (C) drives angiogenesis, (D) increases treatment resistance (A) Malignant tumors enhance tumor cell proliferation by secreting TGF-β, which activates pathways such as PI3K-AKT and MAPK/ERK. Furthermore, the increased tissue stiffness from fibrosis promotes tumor cell proliferation via mechanotransduction pathways (like the YAP pathway). (B) The interaction between Treg cells and CAFs not only promotes fibrosis but also intensifies immunosuppression. Moreover, the dense ECM structure resulting from fibrosis obstructs immune cell infiltration and aids tumor cells in evading immune surveillance by upregulating PD-L1 expression. (C) CAFs enhance the secretion of pro-angiogenic factors like VEGF and PDGF via the regulation of non-coding RNAs and signaling pathways such as JAK, thereby promoting tumor angiogenesis. The excessive deposition of ECM provides a physical scaffold for new blood vessel formation, supporting vascular expansion within the dense matrix. Additionally, excessive ECM accumulation restricts oxygen, activating HIF-1 and further promoting angiogenesis. (D) Fibrosis facilitates treatment resistance in malignant tumors through multiple mechanisms, including CSC activation, EMT induction, apoptosis inhibition, enhanced DNA damage repair, and reduced drug uptake, thereby weakening the efficacy of chemotherapy, targeted therapy, and immunotherapy
Paper: Decoding tumor-fibrosis interplay: mechanisms, impact on progression, and innovative therapeutic strategies. Huiguang Chen, et al. Front Pharmacol. 2024;15(NA). PMC11555290, F2
Pathway figure: Decoding tumor-fibrosis interplay: mechanisms, impact on progression, and innovative therapeutic strategies
